D-alanine biosynthesis in Streptococcus pneumoniae serotype 2 (strain D39 / NCTC 7466)

Class: Amino-acid biosynthesis

Sub-pathway: D-alanine from L-alanine
Step 1 of 1: Alanine racemase, gene alr (SPD_1508), UniProt Q04J74, EC 5.1.1.1
  L-alanine = D-alanine [RHEA:20249]
  Cofactors: pyridoxal 5'-phosphate
  Evidence for the pathway: by sequence model
